aspartyl-tRNA(Asn)/glutamyl-tRNA(Gln) amidotransferase subunit C
KEGG ortholog K02435
Symbol: gatC, GATC
EC: 6.3.5.6, 6.3.5.7

## Reactions catalysed
  Glutaminyl-tRNA + L-Glutamate + Orthophosphate + ADP <=> L-Glutamyl-tRNA(Gln) + L-Glutamine + ATP + H2O (R03905)
  L-Asparaginyl-tRNA(Asn) + L-Glutamate + Orthophosphate + ADP <=> L-Aspartyl-tRNA(Asn) + L-Glutamine + ATP + H2O (R04212)

## Pathways
  Aminoacyl-tRNA biosynthesis (map00970)
  Metabolic pathways (map01100)

## Diseases
  Combined oxidative phosphorylation deficiency (H00891)

## Functional classification
  KEGG Orthology (KO) > Brite Hierarchies > Protein families: genetic information processing > Mitochondrial biogenesis
  Enzymes > 6. Ligases > 6.3  Forming carbon-nitrogen bonds > 6.3.5  Carbon-nitrogen ligases with glutamine as amido-N-donor > 6.3.5.6  asparaginyl-tRNA synthase (glutamine-hydrolysing)
  Enzymes > 6. Ligases > 6.3  Forming carbon-nitrogen bonds > 6.3.5  Carbon-nitrogen ligases with glutamine as amido-N-donor > 6.3.5.7  glutaminyl-tRNA synthase (glutamine-hydrolysing)
  Mitochondrial biogenesis > Mitochondrial DNA transcription, translation, and replication factors > Mitochondrial transcription and translation factors > Other mitochondrial DNA transcription and translation factors

## Genes in model organisms
  Homo sapiens (human): GATC
  Mus musculus (house mouse): Gatc
  Drosophila melanogaster (fruit fly): GatC
  Caenorhabditis elegans (nematode): Y66D12A.7
  Arabidopsis thaliana (thale cress): AT4G32915
  Bacillus subtilis subsp. subtilis 168: gatC
  Rattus norvegicus (rat): Gatc
  Danio rerio (zebrafish): gatc
  Oryza sativa japonica (Japanese rice): GATC
  Mycobacterium tuberculosis H37Rv: gatC
  Pseudomonas aeruginosa PAO1: gatC
  Synechocystis sp. PCC 6803: slr0033

## Cross-references
  COG: COG0721
  GO: 0050566 0050567

## References
  Curnow AW et al. Glu-tRNAGln amidotransferase: a novel heterotrimeric enzyme required for correct decoding of glutamine codons during translation. Proc Natl Acad Sci U S A 94:11819-26 (1997) PMID:9342321
  Nagao A et al. Biogenesis of glutaminyl-mt tRNAGln in human mitochondria. Proc Natl Acad Sci U S A 106:16209-14 (2009) doi:10.1073/pnas.0907602106
  Pujol C et al. Dual-targeted tRNA-dependent amidotransferase ensures both mitochondrial and chloroplastic Gln-tRNAGln synthesis in plants. Proc Natl Acad Sci U S A 105:6481-5 (2008) doi:10.1073/pnas.0712299105
